MNXR205029: reaction in the MetaNetX namespace

Reaction: 2 L-histidine + L-tryptophan = Histidyl-Tryptophanyl-Histidine + 2 H2O
Mass and charge balanced.
Compounds:
- L-histidine (MNXM1107769; chebi:57595), C6H9N3O2, charge 0, SMILES [NH3+][C@@H](CC1=CNC=N1)C(=O)[O-]
- L-tryptophan (MNXM741553; chebi:57912), C11H12N2O2, charge 0, SMILES [NH3+][C@@H](CC1=CNC2=C1C=CC=C2)C(=O)[O-]
- Histidyl-Tryptophanyl-Histidine (MNXM1560623; vmhM:histrphis), C23H26N8O4, charge 0, SMILES NC(CC1=CN=CN1)C(O)=NC(CC1=CNC2=CC=CC=C12)C(O)=NC(CC1=CN=CN1)C(=O)O
- H2O (WATER; mnx:WATER), H2O, charge 0, SMILES [H]O[H]

The same reaction in each source database:
- VMH HISTRPHISr: 2 Water + Histidyl-Tryptophanyl-Histidine => 2 L-histidine + L-tryptophan
